MNXR135708: 2-acyl-glycerophospho-glycerol acyltransferase (n-C16:1)

Reaction: diphosphate (MNXM11) + AMP (MNXM728294) + Phosphatidylglycerol dihexadec-9-enoyl (MNXM739993) = 2-Acyl-sn-glycero-3-phosphoglycerol hexadec-9-enoyl (MNXM146499) + ATP (MNXM3) + hexadecenoate (MNXM900)
Not balanced or not checked.
Compounds:
- diphosphate (MNXM11; chebi:33019), HO7P2, charge -3, SMILES [H]OP(=O)([O-])OP(=O)([O-])[O-]
- AMP (MNXM728294; chebi:456215), C10H12N5O7P, charge -2, SMILES NC1=NC=NC2=C1N=CN2[C@@H]1O[C@H](COP(=O)([O-])[O-])[C@@H](O)[C@H]1O
- Phosphatidylglycerol dihexadec-9-enoyl (MNXM739993; seedM:cpd15539)
- 2-Acyl-sn-glycero-3-phosphoglycerol hexadec-9-enoyl (MNXM146499; seedM:cpd15347)
- ATP (MNXM3; chebi:30616), C10H12N5O13P3, charge -4, SMILES NC1=NC=NC2=C1N=CN2[C@@H]1O[C@H](COP(=O)([O-])OP(=O)([O-])OP(=O)([O-])[O-])[C@@H](O)[C@H]1O
- hexadecenoate (MNXM900; seedM:cpd15237)
EC numbers: 2.3.1.40 (acyl-[acyl-carrier-protein]--phospholipid O-acyltransferase)

The same reaction in each source database:
- ModelSEED rxn07964 (2-acyl-glycerophospho-glycerol acyltransferase (n-C16:1); 2AGPGAT161): ATP + hexadecenoate + 2-Acyl-sn-glycero-3-phosphoglycerol hexadec-9-enoyl = PPi + AMP + H+ + Phosphatidylglycerol dihexadec-9-enoyl
